Pathway: tetrahydrofolate interconversion
Organism: Arthrobacter globiformis

Class: One-carbon metabolism

Member: Bifunctional protein FolD, gene folD, UniProt Q9AGP6, EC 1.5.1.5, 3.5.4.9
  (6R)-5,10-methylene-5,6,7,8-tetrahydrofolate + NADP(+) = (6R)-5,10-methenyltetrahydrofolate + NADPH [RHEA:22812]
  (6R)-5,10-methenyltetrahydrofolate + H2O = (6R)-10-formyltetrahydrofolate + H(+) [RHEA:23700]
  Evidence for the pathway: by sequence model
